Heme O biosynthesis in Anaeromyxobacter sp. (strain Fw109-5)

Class: Porphyrin-containing compound metabolism

Sub-pathway: heme O from protoheme
Step 1 of 1: Protoheme IX farnesyltransferase, gene ctaB (Anae109_0946), UniProt A7H8V9, EC 2.5.1.141
  heme b + (2E,6E)-farnesyl diphosphate + H2O = Fe(II)-heme o + diphosphate [RHEA:28070]
  Location: Cell inner membrane; Multi-pass membrane protein
  Evidence for the pathway: by sequence model
